Chalcones as intermediates of the flavonoid biosynthetic pathway
A Novel Tri-Hydroxy-Methylated Chalcone Isolated from Chromolaena tacotana with Anti-Cancer Potential Targeting Pro-Survival Proteins. Gina Mendez-Callejas, et al. Int J Mol Sci. 2023 Oct;24(20). PMC10607159, F1
